Organism: Mus musculus
Assembly: Heterotrimer.

Components:
- Lamc1 (Laminin subunit gamma-1, UniProt P02468), 1 copy
- Lamb2 (Laminin subunit beta-2, UniProt Q61292), 1 copy
- Lama3 (Laminin subunit alpha-3, UniProt Q61789-2), 1 copy

Evidence: biological system reconstruction evidence based on inference from background scientific knowledge used in manual assertion (ECO:0005547)
References: PMID 17453709

Complex: Laminin-321 complex
Complex Portal accession: CPX-3014
Also called: LM-3A21; LM-7A; Laminin-7 complex; KS-laminin; LM-321

Major component of basment membranes which binds to cells via a high affinity, cell-surface receptor. Role in the attachment, migration and organization of cells into tissues during embryonic development by interacting with other extracellular matrix components.

Properties: Complex glycoprotein, consisting of three different polypeptide chains (alpha, beta, gamma), which are bound to each other by disulfide bonds into a cross-shaped molecule comprising one long and three short arms with globules at each end.

Gene Ontology: laminin-7 complex (GO:0005612); extracellular matrix structural constituent (GO:0005201); regulation of cell migration (GO:0030334); regulation of embryonic development (GO:0045995); regulation of cell adhesion (GO:0030155)